Curated chemical-gene interactions, Comparative Toxicogenomics Database
Organism: Gobiocypris rarus

The compound results in decreased expression of mRNA:
- ESR2A, ESR2B (PMID 21111493)
- CYP19A1A (PMID 20594974)

The compound affects the expression of mRNA:
- ESR1 (PMID 21111493)

The compound results in increased expression of mRNA:
- VTG2 (PMID 21111493)

Compound: 4-nonylphenol (MeSH C041594)
